protopanaxadiol
Homo sapiens, Comparative Toxicogenomics Database, MeSH C062916

Protopanaxadiol results in increased expression of mRNA:
- BCL2L1, CASP3, CASP9, CCNA2, CCNB1, CCND1, CDC25A, CDC25C, CDK1, CDK2, CDK4, MAP2K1, PARP1, RPS6KA1, TP53 (PMID 31805304)

Protopanaxadiol affects the expression of protein:
- BIRC5, CASP9, STAT3 (PMID 31805304)

Protopanaxadiol results in increased expression of protein:
- CDK4, TP53 (PMID 31805304)

Protopanaxadiol results in decreased phosphorylation of protein:
- MAPK1, MAPK3 (PMID 31805304)

Protopanaxadiol affects the cleavage of protein:
- CASP3 (PMID 31805304)

Protopanaxadiol results in decreased activity of protein:
- EGFR (PMID 31805304)

Protopanaxadiol results in increased phosphorylation of protein:
- RAF1 (PMID 31805304)

Interactions in context:
- protopanaxadiol results in increased expression of and results in decreased phosphorylation of CDC25A protein (PMID 31805304)
- protopanaxadiol affects the expression of and affects the phosphorylation of CDC25C protein (PMID 31805304)
- protopanaxadiol results in decreased expression of and results in increased phosphorylation of EGFR protein (PMID 31805304)

Effects on cell and tissue processes:
- protopanaxadiol results in increased apoptotic DNA fragmentation, in Cell Line, Tumor (PMID 12234484)
- protopanaxadiol results in increased apoptotic process, in Cell Line, Tumor (PMID 12234484)
- protopanaxadiol results in increased apoptotic process, in A549 Cells (PMID 31805304)
- protopanaxadiol results in decreased cellular metabolic process, in Hep G2 Cells (PMID 31247261)
- protopanaxadiol results in decreased cellular metabolic process, in A549 Cells (PMID 31805304)
- [protopanaxadiol results in increased negative regulation of mitotic cell cycle] which results in increased G0 to G1 transition, in A549 Cells (PMID 31805304)
- [protopanaxadiol results in increased negative regulation of mitotic cell cycle] which results in decreased G2/M transition of mitotic cell cycle, in A549 Cells (PMID 31805304)
- [protopanaxadiol results in increased negative regulation of mitotic cell cycle] which results in decreased mitotic S phase, in A549 Cells (PMID 31805304)
- protopanaxadiol results in increased negative regulation of mitotic cell cycle, in A549 Cells (PMID 31805304)
- protopanaxadiol results in decreased wound healing, spreading of cells, in A549 Cells (PMID 31805304)
